Organism: Homo sapiens

Steps:

Reaction 1: GP1BA variant binds to VWF multimer:collagen
Inputs: GP1BA variant:GP1BB:GP9:GP5 [plasma membrane] + Collagen type I fibril:VWF multimer [extracellular region]
Outputs: Collagen type I fibril:VWF multimer:GP1BA variant:GP1BB:GP9:GP5 [plasma membrane]
Inhibitors (-): Caplacizumab:VWF:collagen type I [extracellular region] (active unit: ALX-0081 (9123))
This Reactome event describes gain-of-function variants of glycoprotein Ib α GPIbα (encoded by GP1BA) that cause macrothrombocytopenia and mucocutaneous bleeding in patients with platelet-type von Willebrand disease (PT-VWD) due to enhanced affinity for von Willebrand factor (VWF) (Miller JL et al., 1991; Russell SD & Roth GJ 1993; Matsubara Y et al., 2003; Enayat S et al., 2012; Woods AI et al., 2014; Blenner MA et al., 2014; Bury L et al., 2022).
Circulating VWF binds to exposed vascular collagen at sites of vascular injury (Colace TV & Diamond SL 2013). Upon binding to collagen, VWF becomes anchored to the damaged surface. Shear forces then induce conformational changes to mechanosensitive VWF causing the bound VWF to stretch and unfold (Li F et al., 2004; Schneider SW et al., 2007; Fu H et al., 2017). VWF unfolding leads to exposure of the A1 domain to allow binding to GP1BA, a subunit of the platelet surface GP1B:IX:V complex (also known as GPIb complex) (Dumas JJ et al., 2004; Ju L et al., 2013). Genetic mutations in VWF or platelet glycoproteins such as GP1BA can compromise hemostatic processes such as platelet adhesion, activation and aggregation.
Caplacizumab (CABLIVI®, also known as ALX-0081), is a bivalent humanized antibody fragment consisting of a single variable domain that binds the A1 domain of VWF with high affinity (Lee HT et al., 2021). Caplacizumab inhibits binding between VWF and GPIbα.
Where:
  GP1BA variant:GP1BB:GP9:GP5 = complex of GP5, GP1BA variant:GP1BB:GP9
  GP1BA variant:GP1BB:GP9 = complex of GP1BA variant, GP9, 2 GP1BB
  GP1BA variant = any of GP1BA G249S, GP1BA G249V, GP1BA W246L, GP1BA D251Y, GP1BA M255V
  Collagen type I fibril:VWF multimer = complex of Collagen type I fibril, von Willebrand factor multimer
  von Willebrand factor multimer = complex of 50 VWF(764-2813)
  Collagen type I fibril:VWF multimer:GP1BA variant:GP1BB:GP9:GP5 = complex of GP1BA variant:GP1BB:GP9:GP5, Collagen type I fibril:VWF multimer
  Caplacizumab:VWF:collagen type I = complex of ALX-0081 (9123), Collagen type I fibril:VWF multimer
PMID: 28831047, 15298433, 17470810, 24391089, 14521605, 34144500, 24474090, 15039442, 2052556, 23014764, 8384898, 24062306, 34619770
Follows, from another pathway: VWF multimer binds to collagen type I

Participating genes (6): 9123, GP1BA, GP1BB, GP5, GP9, VWF

Name of the pathway: Enhanced binding of GP1BA variant to VWF multimer:collagen
Reactome R-HSA-9845620

Parent pathway: Defects of platelet adhesion to exposed collagen

The Reactome event describes gain-of-function variants of glycoprotein Ib α (GPIbα, encoded by GP1BA) that cause macrothrombocytopenia and mucocutaneous bleeding in patients with platelet-type von Willebrand disease (PT-VWD) due to enhanced affinity for von Willebrand factor (VWF).
PMID: 24474090, 2052556, 23014764, 8384898, 14521605